ternatin C5 biosynthesis

Organisms with evidence: Clitoria ternatea
Source: PlantCyc 17.0

Steps:
1. delphinidin-3-O-β-D-glucoside + malonyl-CoA => delphinidin 3-O-(6''-O-malonyl)-β-D-glucoside + coenzyme A (EC 2.3.1.171; RXN-8206)
   enzyme: delphinidin 3-O-glucoside 6"-O-malonyltransferase [Chrysanthemum x morifolium], encoded by 3MaT2. Note: Utilizing a homology-based strategy with the highly conserved motifs 2 and 3 of the versatile acyltransferase family (VAT) the screen of a Chrysanthemum petals cDNA library resulted in the identification of a cDNA encoding for a cyanidin 3-O-glucoside 6"-O-malonyltransferase (3MaT2) of Dendrathema x morifolium. The gene was recombinant expressed in E. coli, purified to homogeneity and biochemically characterized. The recombinant protein was able to convert cyanidin-3-O-β-D-glucoside to cyanidin 3-O-(6"-O-malonyl)-β-glucoside utilizing malonyl-CoA as acyl donor. However 3MaT2 was also able to use delphinidin-3-O-β-D-glucoside and pelargonidin-3-O-β-D-glucoside as acyl acceptor (see delphinidin-3-O-β-D-glucoside + malonyl-CoA → delphinidin 3-O-(6''-O-malonyl)-β-glucoside + coenzyme A and pelargonidin-3-O-β-D-glucoside + malonyl-CoA → pelargonidin-3-O-(6"-O-malonyl-β-D-glucoside) + coenzyme A). The 3MaT2 had high sequence homology (89%) with a second malonyltransferase identified in Dendrathema x morifolium, i.e. 3MAT1 but exhibited different enzyme activities because it could also catalyze the consecutive second malonylation acting as anthocyanidin 3-O-glucoside 3",6"-dimalonyltransferase and forming cyanidin 3-O-(3'',6''-O-dimalonyl-β-glucopyranoside) in the process.
   enzyme: anthocyanin 3-O-β-glucoside-6''-O-malonyltransferase [Clitoria ternatea], gene not recorded
   enzyme: delphnidin 3-O-glucoside 6"-O-malonyltransferase [Chrysanthemum x morifolium], encoded by 3MaT1. Note: Utilizing a homology-based strategy with the highly conserved motifs 2 and 3 of the versatile acyltransferase family (VAT) the screen of a Chrysanthemum petals cDNA library resulted in the identification of a cDNA encoding for a cyanidin 3-O-glucoside 6"-O-malonyltransferase (3MaT1) of Dendrathema x morifolium. The gene was recombinant expressed in E. coli, purified to homogeneity and biochemically characterized. Both the recombinant protein and the crude extract from Chrysanthemum petals were able to convert cyanidin-3-O-β-D-glucoside to cyanidin 3-O-(6"-O-malonyl)-β-glucoside utilizing malonyl-CoA as acyl donor. However 3MaT1 was also able to use delphinidin-3-O-β-D-glucoside and pelargonidin-3-O-β-D-glucoside as acyl acceptor (see delphinidin-3-O-β-D-glucoside + malonyl-CoA → delphinidin 3-O-(6''-O-malonyl)-β-glucoside + coenzyme A and pelargonidin-3-O-β-D-glucoside + malonyl-CoA → pelargonidin-3-O-(6"-O-malonyl-β-D-glucoside) + coenzyme A). The 3MaT1 had high sequence homology (89%) with a second malonyltransferase identified in Dendrathema x morifolium, i.e. 3MAT2 but exhibited exclusively anthocyanidin 3-O-6"-monomalonyltransferase activity.
2. UDP-α-D-glucose + delphinidin 3-O-(6''-O-malonyl)-β-D-glucoside => delphinidin-3-O-(6''-O-malonyl)-β-glucoside-3'-O-β-glucoside + UDP + H+ (EC 2.4.1.249; RXN-8208)
   enzyme: anthocyanin 3'-O-glucosyltransferase [Clitoria ternatea], gene not recorded
3. UDP-α-D-glucose + delphinidin-3-O-(6''-O-malonyl)-β-glucoside-3'-O-β-glucoside => ternatin C5 + UDP + H+ (EC 2.4.1.249; RXN-8209)
   enzyme: anthocyanin 5'-O-glucosyltransferase [Clitoria ternatea], gene not recorded

Genes (2): 3MaT2, 3MaT1

Identifier: PWY-5295
Pathway class: Anthocyanin Biosynthesis
Part of: superpathway of anthocyanin biosynthesis (from delphinidin 3-O-glucoside)
Linked pathways: delphinidin-3-O-β-D-glucoside -> anthocyanin biosynthesis (delphinidin 3-O-glucoside)
Expected taxonomic range: Magnoliopsida
References: PMID 8991946, 12482461, 9834153, 14568080, 8588867, 16887235, 12481098, 12857844

Summary:
General background: Ternatins are a group of 15 polyacetylated delphinidin glucosides that confer blue color to the petals of butterfly pea (Clitoria ternatea). The general structure of ternatins consists of malonylated delphinidin 3,3',5'-triglucosides having 3',5'-side chains with alternating D-glucose and p-coumaric acid units of varying lengths [PMID 8991946] [PMID 12482461]. Ternatins are categorized into three major groups, the A, B and D series that are characterized by either two D-glucose attached to the 3' and 5' position of the B-ring (A-series), a D-glucose and an acylated (p-coumaric acid) glucose chain (B-series) or two acylated glucose units (D-series) affixed to this position [PMID 9834153]. The variation of flower color depends on the chemical composition of the involved anthocyanins. Blue flower color changes to red-purple flowers in the Labiatae (compare shisonin biosynthesis, salvianin biosynthesis) when the backbone structure (peonidin to pelargonidin) and the length of acylated glucoside chains change. Similar to this blue flower color of butterfly-pea changes to other hues, such as mauve and white because of the lack of ternatins that contain acylated glucose units and an overall decreased content of anthocyanins [PMID 14568080]. There is some confusion in the literature with regard to the general compound name since ternatin is also commonly used to refer to a flavone (ternatin) that has been isolated from Egletes viscosa of the sunflower family [PMID 8588867] in contrast to the same named anthocyanidin compound (this pathway) isolated from species of the bean family. Ternatins are usually very stable in aqueous solutions. Because of this stability the flower pigment is traditionally utilized in Southeast Asia as food colorant [PMID 9834153] [PMID 8991946]. About the pathway: The simplest ternatin is ternatin C5 (this pathway) that is the starting point for the formation of the most complex ternatin, i.e. ternatin A1 and its intermediates. Ternatin A1 is formed through a series of acylation (four steps) and glucosylation (four steps) starting with the acylation with p-coumaric acid of ternatin C5 [PMID 9834153]. However, the actual sequence and corresponding enzymes of this pathway remain to be characterized. It has been proposed that the biosynthesis of ternatin C5 may occur by acylation with malonic acid of preternatin C5. Preternatins are triglucosylated delphinidins bearing no alphatic or aromatic acyl groups [PMID 9834153]. However, it could be shown that the malonation of delphinidin 3-O-glucoside catalyzed by the anthocyanidin 3-O-glucoside-6''-O-malonyltransferase (3MAT) precedes the 3' and 5'-O-glucosylation of the B-ring [PMID 16887235]. Other 3MAT's isolated from species of the Compositae [PMID 12481098] have been shown to have high affinities for delphinidin 3-O-glucoside although their malonylated products are not found in this species. The characteristic glucosylation pattern of ternatins, the 3,3',5'-triglucosylated delphinidin is formed by the catalytic activity of 3' and 5'-position specific glucosyltransferases thought to be involved in the early biosynthetic pathway of ternatins following the 6''-O-malonysation of the delphinidin 3-O-glucoside. A 3'-O-specific glucosyltransferase has also been isolated from Gentiana [PMID 12857844] involved in the formation of gentiodelphin that differs from ternatin e.g. by attached caffeic acid units instead of p-coumaric acid units.
